Pathway: L-valine biosynthesis
Organism: Thermobifida fusca (strain YX)

Class: Amino-acid biosynthesis

Sub-pathway: L-valine from pyruvate
Step 2 of 4: Ketol-acid reductoisomerase (NADP(+)), gene ilvC (Tfu_0613), UniProt Q47SB6, EC 1.1.1.86
  (2R)-2,3-dihydroxy-3-methylbutanoate + NADP(+) = (2S)-2-acetolactate + NADPH + H(+) [RHEA:22068]
  (2R,3R)-2,3-dihydroxy-3-methylpentanoate + NADP(+) = (S)-2-ethyl-2-hydroxy-3-oxobutanoate + NADPH + H(+) [RHEA:13493]
  Cofactors: Mg(2+)
  Function: Involved in the biosynthesis of branched-chain amino acids (BCAA). Catalyzes an alkyl-migration followed by a ketol-acid reduction of (S)-2-acetolactate (S2AL) to yield (R)-2,3-dihydroxy-isovalerate. In the isomerase reaction, S2AL is rearranged via a Mg-dependent methyl migration to produce 3-hydroxy-3-methyl-2-ketobutyrate (HMKB). In the reductase reaction, this 2-ketoacid undergoes a metal-dependent reduction by NADPH to yield (R)-2,3-dihydroxy-isovalerate.
  Evidence for the pathway: by sequence model
Step 3 of 4: Dihydroxy-acid dehydratase, gene ilvD (Tfu_2209), UniProt Q47MS7, EC 4.2.1.9
  (2R)-2,3-dihydroxy-3-methylbutanoate => 3-methyl-2-oxobutanoate + H2O [RHEA:24809]
  (2R,3R)-2,3-dihydroxy-3-methylpentanoate => (S)-3-methyl-2-oxopentanoate + H2O [RHEA:27694]
  Cofactors: [2Fe-2S] cluster, Mg(2+)
  Function: Functions in the biosynthesis of branched-chain amino acids. Catalyzes the dehydration of (2R,3R)-2,3-dihydroxy-3-methylpentanoate (2,3-dihydroxy-3-methylvalerate) into 2-oxo-3-methylpentanoate (2-oxo-3-methylvalerate) and of (2R)-2,3-dihydroxy-3-methylbutanoate (2,3-dihydroxyisovalerate) into 2-oxo-3-methylbutanoate (2-oxoisovalerate), the penultimate precursor to L-isoleucine and L-valine, respectively.
  Evidence for the pathway: by sequence model
